Automatic matches of the figure's words to Homo sapiens gene names (unchecked): VWF, C3, CA1

Caption: Platelet receptor/signaling and COVID-19. Low platelet level in some patients with COVID-19 can be due to massively activated platelets. Platelets contain alpha, delta, T, and lysosomal granules. VAMPs may mediate platelet endocytosis. Fibrinogen normally imports into the platelet α-granules and is fused with vWF. Platelets have various receptors: integrins; GP Ib/IX/V; TLRs; thrombin receptors of PAR-1 and PAR-4; ADP receptor of P2Y12; GPVI. In viral infections, TLRs are activated that cause the secretion of complement C3 from alpha granules in platelets. They also release GM-CSF. Complement C3 and GM-CSF stimulate NETosis. SARS-CoV-2 pathogenesis indirectly induces an enhanced capability of VWF to bind to its receptors on platelets. VWF binds to GPIb-IX-induced transient platelet adhesion. Thrombin is another ligand for GPIb-IX. It stimulates the PKG and MAPK pathway and, ultimately, granule secretion. GPVI is known as a collagen receptor. In this pathway, PIP2 hydrolyzes into DAG and IP3 by PLC2 mediation. DAG and IP3 are known as secondary messengers. DAG activates PKC isoforms. PKCs are involved in integrin activation and platelet granule secretion. IP3 increases calcium concentration in cytosol of cells by affecting the dense tubular system channel. Calcium elevation is also required for stable platelet adhesion, granule secretion, procoagulant activity, and clot retraction and collectively almost all platelet functions. PAMPs and DAMPs (such as HMGB1) bind to PRRs, such as TLRs. They prompt platelet activation. TLRs activate PLC2. They also activate the PKG pathway. Minimally three thrombin receptors on human platelet surface have been defined, i.e., GPIb-IX, PAR1, and PAR4. GPIb-IX signaling plays a pivotal role in the assembly of NOX subunits and ROS production. It can also activate PLC through a ROS-mediated signaling pathway. Then, PLC activation leads to DAG and IP3 formation, which has already been described. PAR1 and PAR4 also activate PLC isozymes and have an effect on the PKG and MAPK pathway. Integrins are also important platelet molecules involved in platelet activity, adhesion, and aggregation, including collagen, fibronectin, etc. They are substantial for the stable adhesion and aggregation of platelets. COVID-19, coronavirus disease 2019; GP Ib/IX/V, glycoprotein, Ib/IX/V; TLRs, Toll-like receptors; GM-CSF, granulocyte–macrophage colony-stimulating factor; C3, complement component 3; SARS-CoV-2, severe acute respiratory syndrome coronavirus 2; PKG, protein kinase G; vWF, von Willebrand factor; MAPK, mitogen-activated protein kinase; PIP2, phosphatidylinositol 4,5-bisphosphate; DAG, 1,2-diacylglycerol; IP3, 1,4,5-trisphosphate; PKC, protein kinase C; PLC2, phospholipase C-2; DAMPs, damage-associated molecular patterns; PAMPs, pathogen-associated molecular patterns; NOX, nicotinamide adenine dinucleotide phosphate oxidase; PRRs, pattern recognition receptors
Paper: Comprehensive overview of COVID-19-related respiratory failure: focus on cellular interactions. Fahimeh Zamani Rarani, et al. Cell Mol Biol Lett. 2022;27:63. PMC9338538, F3
Pathway figure: Comprehensive overview of COVID-19-related respiratory failure: focus on cellular interactions
